One subsystem of OptFlux repository model iYali4, a genome-scale metabolic model of Yarrowia lipolytica CLIB122: 30 reactions.

1. 1D-myo-inositol 1,3,4,5,6-pentakisphosphate diffusion
   myo-inositol 1,3,4,5,6-pentakisphosphate [cytoplasm] <=> myo-inositol 1,3,4,5,6-pentakisphosphate [nucleus]

2. 2-oxoglutarate transport
   2-oxoglutarate_C5H6O5 [cytoplasm] <=> 2-oxoglutarate_C5H6O5 [nucleus]

3. acetate transport
   acetate_C2H4O2 [cytoplasm] <=> acetate_C2H4O2 [nucleus]

4. acetyl-CoA transport
   acetyl-CoA_C23H38N7O17P3S [cytoplasm] <=> acetyl-CoA_C23H38N7O17P3S [nucleus]

5. ADP transport
   ADP_C10H15N5O10P2 [cytoplasm] <=> ADP_C10H15N5O10P2 [nucleus]

6. AMP transport
   AMP_C10H14N5O7P [nucleus] <=> AMP_C10H14N5O7P [cytoplasm]

7. ATP diffusion
   ATP_C10H16N5O13P3 [cytoplasm] <=> ATP_C10H16N5O13P3 [nucleus]

8. bicarbonate transport
   bicarbonate_CHO3 [cytoplasm] <=> bicarbonate_CHO3 [nucleus]

9. bicarbonate formation
   H2O_H2O + carbon dioxide_CO2 <=> H+_p+1 + bicarbonate_CHO3  (nucleus)

10. H+ diffusion
   H+_p+1 [cytoplasm] <=> H+_p+1 [nucleus]

11. CDP transport
   CDP_C9H15N3O11P2 [cytoplasm] <=> CDP_C9H15N3O11P2 [nucleus]

12. CO2 transport
   carbon dioxide_CO2 [nucleus] <=> carbon dioxide_CO2 [cytoplasm]

13. coenzyme A transport
   coenzyme A_C21H36N7O16P3S [cytoplasm] <=> coenzyme A_C21H36N7O16P3S [nucleus]

14. dADP transport
   dADP_C10H15N5O9P2 [cytoplasm] <=> dADP_C10H15N5O9P2 [nucleus]

15. dCDP transport
   dCDP_C9H15N3O10P2 [cytoplasm] <=> dCDP_C9H15N3O10P2 [nucleus]

16. deamino-NAD+ diffusion
   deamido-NAD(+)_C21H26N6O15P2 [cytoplasm] <=> deamido-NAD(+)_C21H26N6O15P2 [nucleus]

17. dGDP transport
   dGDP_C10H15N5O10P2 [cytoplasm] <=> dGDP_C10H15N5O10P2 [nucleus]

18. dUDP diffusion
   dUDP_C9H14N2O11P2 [cytoplasm] <=> dUDP_C9H14N2O11P2 [nucleus]

19. dUMP transport
   dUMP_C9H13N2O8P [cytoplasm] <=> dUMP_C9H13N2O8P [nucleus]

20. GDP transport
   GDP_C10H15N5O11P2 [cytoplasm] <=> GDP_C10H15N5O11P2 [nucleus]

21. hydrogen peroxide transport
   hydrogen peroxide_H2O2 [cytoplasm] <=> hydrogen peroxide_H2O2 [nucleus]

22. inositol hexakisphosphate transport
   myo-inositol hexakisphosphate_C6H18O24P6 [cytoplasm] <=> myo-inositol hexakisphosphate_C6H18O24P6 [nucleus]

23. L-glutamate transport
   L-glutamate_C5H9NO4 [cytoplasm] <=> L-glutamate_C5H9NO4 [nucleus]

24. L-glutamine transport
   L-glutamine_C5H10N2O3 [cytoplasm] <=> L-glutamine_C5H10N2O3 [nucleus]

25. nicotinamide diffusion
   nicotinamide_C6H6N2O [cytoplasm] <=> nicotinamide_C6H6N2O [nucleus]

26. NMN transport
   NMN_C11H15N2O8P [cytoplasm] <=> NMN_C11H15N2O8P [nucleus]

27. UMP transport
   UMP_C9H13N2O9P [cytoplasm] <=> UMP_C9H13N2O9P [nucleus]

28. water diffusion
   H2O_H2O [cytoplasm] <=> H2O_H2O [nucleus]

29. 1-phosphatidyl-1D-myo-inositol 4,5-bisphosphate transport, nucleus-cytoplasm
   1-phosphatidyl-1D-myo-inositol 4,5-bisphosphate [nucleus] <=> 1-phosphatidyl-1D-myo-inositol 4,5-bisphosphate [cytoplasm]

30. diglyceride transport, nucleus-cytoplasm
   diglyceride [nucleus] <=> diglyceride [cytoplasm]

Subsystem: Transport, nucleus